unm_be1324 (ZFIN:ZDB-GENE-070228-5)
Organism: Danio rerio
Type: Gene Ontology causal activity model

Annotated activities:
- ZDB-GENE-070228-5 acts causally upstream of or within fin regeneration [PMID 17114576]